Reaction: S-adenosyl-L-homocysteine (MNXM1102167) + an N3-methylpseudouridine1915 in 23S rRNA (MNXM14406) + H(+) (MNXM1) = S-adenosyl-L-methionine (MNXM1363767) + a pseudouridine1915 in 23S rRNA (MNXM14411)
Mass and charge balanced.

The same reaction in each source database:
- MetaCyc: S-adenosyl-L-methionine + a pseudouridine1915 in 23S rRNA => S-adenosyl-L-homocysteine + an N3-methylpseudouridine1915 in 23S rRNA + H+
- ModelSEED: S-Adenosyl-L-methionine + 23S-rRNA-pseudouridine1915 = S-Adenosyl-homocysteine + H+ + 23S-rRNA-N3-methylpseudouridine1915

Names: m3psi methyltransferase; 23S rRNA (pseudouridine1915-N3)-methyltransferase; RXN-11592.c; RlmH; S-adenosyl-L-methionine:23S rRNA (pseudouridine1915-N3)-methyltransferase; YbeA; pseudouridine methyltransferase; psi1915-specific methyltransferase; rRNA large subunit methyltransferase H; 23S rRNA (pseudouridine(1915)-N(3))-methyltransferase
EC numbers: 2.1.1.177 (23S rRNA (pseudouridine(1915)-N(3))-methyltransferase)
Source identifiers: MetaCyc RXN-11592, ModelSEED rxn21974
MetaNetX MNXR117032
